Biosynthesis of patellamide B in uncultured Prochloron sp.

Organism: uncultured Prochloron sp. (NCBI taxon 259942)
Biosynthetic class: ribosomal, RiPP (RiPP type Cyanobactin)
Locus: DQ869558.1. Evidence linking the locus to the compound: Gene expression correlated with compound production
Annotation: completeness partial, quality questionable.

Compounds
- patellamide B: C38H48N8O6S2, 776.3138 Da; SMILES CC[C@H](C)[C@H]1C2=N[C@@H]([C@H](O2)C)C(=O)N[C@@H](C3=NC(=CS3)C(=O)N[C@H](C4=N[C@@H]([C@H](O4)C)C(=O)N[C@@H](C5=NC(=CS5)C(=O)N1)C)CC(C)C)CC6=CC=CC=C6

Genes, in cluster order
- patE (ABI99461.1; 71 aa, + strand): patellamide precursor protein. predicted role: biosynthetic; domains TIGR03678, cyanobactin_precursor

References: PMID 17086177